MNXR205409: reaction in the MetaNetX namespace

Reaction: (S)-carnitine [side 1] + Eicosenoylcarnitine(11) [side 2] = (S)-carnitine [side 2] + Eicosenoylcarnitine(11) [side 1]
Mass and charge balanced. Transport between compartments.

The same reaction in each source database:
- VMH HMR_2688: L-Carnitine [cytosol] + Eicosenoylcarnitine(11) [mitochondrion] => L-Carnitine [mitochondrion] + Eicosenoylcarnitine(11) [cytosol]
- VMH HMR_2841: L-Carnitine [cytosol] + Eicosenoylcarnitine(11) [endoplasmic reticulum] => L-Carnitine [endoplasmic reticulum] + Eicosenoylcarnitine(11) [cytosol]
